a lipid A disaccharide (cpd45018) in ModelSEED biochemistry

formula C28H43N2O20PR4, charge -2; SMILES *C[C@@H](O)CC(=O)N[C@H]1[C@H](OC[C@H]2O[C@H](OP(=O)([O-])[O-])[C@H](NC(=O)C[C@H](O)C*)[C@@H](OC(=O)C[C@H](O)C*)[C@@H]2O)O[C@H](CO)[C@@H](O)[C@@H]1OC(=O)C[C@H](O)C*

Synonyms: 2-deoxy-2-{[(3R)-3-hydroxyacyl]amino}-3-O-[(3R)-3-hydroxyacyl]-beta-D-glucopyranosyl-(1->6)-2-deoxy-3-O-[(3R)-3-hydroxyacyl]-2-{[(3R)-3-hydroxyacyl]amino}-1-O-phospho-alpha-D-glucopyranose; a dephospho lipid IVA; tetraacyldisaccharide-1-phosphate (ambiguous)

MetaCyc Lipid-A-Disaccharide

Formed in:
- UDP-2-N,3-O-bis[(3R)-3-hydroxyacyl]-alpha-D-glucosamine + a lipid X <=> UDP + H+ + a lipid A disaccharide (rxn59404)
Consumed in:
- ATP + a lipid A disaccharide <=> ADP + H+ + a lipid IVA (rxn60209)